ZMAT5: pathway-derived functional interactions
Reactome functional interaction network. Organism: Homo sapiens.

- ZMAT5 is functionally linked, without direction, to [same complex, shared input] DDX23, EFTUD2, GTF2F1, GTF2F2, NCBP1, NCBP2, PDCD7, POLR2A, POLR2B, POLR2C, POLR2D, POLR2E, POLR2F, POLR2G, POLR2H, POLR2I, POLR2J, POLR2K, POLR2L, PRPF6, PRPF8, SNRNP200, SNRNP25, SNRNP35, SNRNP40, SNRNP48, SNRPB, SNRPD1, SNRPD2, SNRPD3, SNRPE, SNRPF, SNRPG, SRSF1, SRSF2, SRSF6, SRSF7, TXNL4A, YBX1, ZRSR2.
- ZMAT5 is functionally linked, without direction, to [same complex] DDX42, RNPC3, SF3B1, SF3B2, SF3B3, SF3B4, SF3B5, SF3B6, ZCRB1.